# yeiH

Organism: Escherichia coli K-12 MG1655
Source: RegulonDB 14.5
Location: 2249717-2250766, forward strand
Promoter sequences: the transcription start is the capital letter

Genes in order:
1. yeiH (b2158): PF03601 family inner membrane protein YeiH

Transcription units:
- yeiH; activated by Nac. Weak evidence, PMID 29468195.
